Candidate Homo sapiens genes, from OCR of the figure and alias matching: MAFK, MPI, ELK1, GRB2, SRF, RAF1, FLNA, TNF, TRADD, FAS, DAXX, MAX, MEF2C, CD14, TAB2, ECSIT, EGF, MYC, NLK

Caption: MAPK signaling pathway from KEGG database.
Paper: An Improved Method for Prediction of Cancer Prognosis by Network Learning. Minseon Kim, et al. Genes (Basel). 2018 Oct;9(10):478. PMC6210393, F7
Pathway figure: MAPK signaling pathway from KEGG database
